One subsystem of OptFlux repository model iCAC490, a genome-scale metabolic model of Clostridium acetobutylicum ATCC 824: 8 reactions and 7 genes.

- NH3 + D-Fructose 6-phosphate -> H2O + 0.99 H+ + D-Glucosamine 6-phosphate in the cytoplasm. D-glucosamine-6-phosphate aminohydrolase (ketol isomerizing) (EC 3.5.99.6), encoded by CAC0187.
- 0.05 H+ + alpha-D-Glucosamine 1-phosphate <-> D-Glucosamine 6-phosphate in the cytoplasm. D-Glucosamine 1-phosphate 1,6-phosphomutase (EC 5.4.2.10), encoded by Unassigned.
- L-Glutamine + D-Fructose 6-phosphate -> L-Glutamate + 1.01 H+ + D-Glucosamine 6-phosphate in the cytoplasm. L-glutamine:D-fructose-6-phosphate isomerase (deaminating) (EC 2.6.1.16), encoded by CAC0158.
- H2O + N-Acetyl-D-glucosamine 6-phosphate -> Acetate + H+ + D-Glucosamine 6-phosphate in the cytoplasm. N-Acetyl-D-glucosamine-6-phosphate amidohydrolase (EC 3.5.1.25), encoded by CAC0188.
- NADP+ + UDP-N-acetylmuramate <-> NADPH + H+ + UDP-N-acetyl-3-(1-carboxyvinyl)-D-glucosamine in the cytoplasm. UDP-N-acetylmuramate:NADP+ oxidoreductase (EC 1.1.1.158), encoded by CAC0510.
- Acetyl-CoA + 0.05 H+ + alpha-D-Glucosamine 1-phosphate -> CoA + N-Acetyl-D-glucosamine 1-phosphate in the cytoplasm. Acetyl-CoA:D-glucosamine-1-phosphate N-acetyltransferase (EC 2.3.1.157), encoded by CAC3222.
- UTP + 0.48 H+ + N-Acetyl-D-glucosamine 1-phosphate -> Diphosphate + UDP-N-acetyl-D-glucosamine in the cytoplasm. NaN (EC 2.7.7.23), encoded by CAC3222.
- UDP-N-acetyl-D-glucosamine + Phosphoenolpyruvate + 0.38 H+ -> Orthophosphate + UDP-N-acetyl-3-(1-carboxyvinyl)-D-glucosamine in the cytoplasm. Phosphoenolpyruvate:UDP-N-acetyl-D-glucosamine (EC 2.5.1.7), encoded by CAC2862|CAC3539.

Genes: CAC3222, CAC2862|CAC3539, CAC0187, CAC0158, CAC0188, Unassigned, CAC0510

Subsystem: Aminosugars metabolism